Reaction: beta-D-glucose 1-phosphate + aldehydo-D-glucose = nigerose + phosphate
Mass and charge balanced.
Compounds:
- beta-D-glucose 1-phosphate (MNXM1106066; chebi:57684), C6H11O9P, charge -2, SMILES O=P([O-])([O-])O[C@@H]1O[C@H](CO)[C@@H](O)[C@H](O)[C@H]1O
- aldehydo-D-glucose (MNXM1364062; chebi:42758), C6H12O6, charge 0, SMILES O=C[C@H](O)[C@@H](O)[C@H](O)[C@H](O)CO
- nigerose (MNXM2409; chebi:7570), C12H22O11, charge 0, SMILES OC[C@H]1O[C@H](O[C@H]2[C@H](O)[C@@H](CO)OC(O)[C@@H]2O)[C@H](O)[C@@H](O)[C@@H]1O
- phosphate (MNXM9; chebi:43474), HO4P, charge -2, SMILES [H]OP(=O)([O-])[O-]

The same reaction in each source database:
- ModelSEED: Phosphate + Nigerose = beta-D-Glucose 1-phosphate + D-Glucose

Names: nigerose phosphorylase; RXN-12958.c
EC numbers: 2.4.1.279 (nigerose phosphorylase)
Source identifiers: ModelSEED rxn23275
MetaNetX MNXR176536
